Organism: Arabidopsis thaliana
Source: PlantGSEA

Genes (374):
AT3G57480, AT1G13470, AT2G46620, GSR 1, UMAMIT37, AT4G26130, AT4G19880, PR5, AT2G39210, AT3G49340, AT3G28450, PEN3, GRP-3, AT5G52390, AT1G33840, MEKK3, NUDT6, AT1G67800, P4H5, PNP-A, AT3G50140, YLS5, AT4G12010, AT2G20780, CRF6,
AT1G57630, AT1G10990, AT4G03450, AT2G03510, AT5G20400, RLP42, AT1G65690, AT2G44670, CRK36, AT2G44380, AT2G26190, AT5G37480, AT3G51330, AT5G52750, AT1G76970, CDPK1, AT5G45510, SUFE2, PUM5, AT3G09490, HR4, AT1G65500, WRKY54, DMR6, CRK7,
AT4G26910, PUB24, AAC3, ALA1, AT3G51440, AT1G64610, AT1G74440, AT1G34750, AT4G08850, AT5G12940, AT1G18390, AT4G07820, WRKY46, AT5G21090, AT5G01850, AT5G10650, WR3, AT5G23850, RING1, CRK14, CYP81D8, AT5G45500, EXT4, FH4, EDA39,
UGT87A2, PLA2A, AT1G34420, CES101, AT5G18780, WRKY30, PBP1, IOS1, GUS1, PRA1.A1, AT2G40600, ARF10, NPR4, AT1G23830, AT4G27270, BAP1, AT2G40110, AT5G37740, GLR1.4, AT4G25940, PNG1, GPT, AT4G10500, AT5G41400, EXO70E2,
CYP72A8, AT5G42830, AT3G51890, ALF5, AT3G02770, TRX5, AT5G20950, AT2G26240, AT1G26380, COBL5, AT1G17430, AT1G35710, AT2G30930, AT4G23610, CPK6, SIB1, AT1G74360, MVP1, PCC1, AT2G27660, AT5G40690, MC2, APK2B, AT1G52200, CRK24,
SOBIR1, CRK3, RLP41, AT3G28850, AT2G47640, AT5G11000, RLP19, ATSYTF, AT5G26731, WRKY70, NAC090, AT5G52740, ACA2, CRK37, AT4G18250, MSRB9, BIR1, AIG2, MEK1, PUX2, AT5G18310, PLDGAMMA1, AT5G55450, AT2G16595, AT4G17670,
AT5G25440, AT4G26060, AT3G28540, AT3G48640, AT3G56310, AT1G59960, DAR4, AT2G18690, CRT3, DAR3, AT5G58570, RLK1, AT4G39820, AT5G44820, PRB1, NAC016, AT1G58420, RLP43, CNGC10, AT5G39030, AT5G55560, AT2G36970, SDR4, AT4G01700, AT1G15670,
CYP71B23, AT1G25370, WRKY38, BCS1, HLECRK, NIMIN1, SAL2, GLR2.8, P4H2, GRP3S, ARO4, AT3G59660, ARF16, AT1G23840, CAX3, AT5G07360, AT5G39020, WRKY58, AT1G13750, AMT2, CRK5, NAC042, AT1G14260, HSF A4A, AT1G35210,
YLS2, PFK3, ABCG19, AT4G23470, AT3G13950, AT1G02360, AT5G53110, AT3G60180, AT5G45480, AT4G12070, AT1G67330, CHI, CRK4, AT5G18490, AT3G62780, MDHAR, AT3G47480, RLP39, AT3G22240, DUR3, PBC1, CYP71B24, AT5G39670, ARD3, AT3G09020,
AT1G15790, EXO70B2, AT5G60280, AT4G39830, AT2G41730, AT1G76520, AT5G12890, AT2G23680, NUDT17, AT4G00700, AT4G36470, AT2G21850, AT3G20510, AT1G77660, LUP5, CALS1, AT3G28950, GATA5, MAP2A, PMAT1, LYM2, AT3G52710, CML43, CYP705A33, AT3G43670,
AT2G19130, AT1G13990, RLP46, NAC036, AT3G17410, AT5G18750, AT2G44370, SOG1, SUMO3, AT4G01910, AT4G17720, AT5G07770, AT5G38210, AT2G42360, AT2G25510, AT1G16500, AT5G49760, TAT3, SAG101, AT1G28280, CRK23, PRA1.G2, AT5G10760, AT1G67920, AT4G01610,
MPK11, SARD1, TGA3, AT5G17760, AT2G30550, AT3G26470, AT2G18680, AT4G11000, VSR5, AT1G51790, AT5G59680, SNAP33, AT3G60470, AT3G25610, AT5G37070, AT1G51620, TRX2, AT3G48080, AT2G26440, AT5G08240, AT2G37130, MAPKKK9, SDR3, NAC053, AT5G27430,
AT5G05300, GPX8, AT1G10340, ARCK1, GG1, AT1G08050, WAK1, AT5G52760, AT4G30640, AT3G53310, AT1G51890, XTH24, AT4G36150, VSR6, AT1G66880, RGS1, LURP1, RK3, MSS1, EDS1, HCHIB, AT4G38550, AT5G03350, RANGAP2, SIB2,
CHX17, PLL4, AT5G42440, HB1, FUT4, AT4G02370, AT1G16260, AT1G03210, AT4G29050, TIM17-1, GLR2.7, AT1G24140, AT3G28940, PSK4, AT4G16660, AT3G27610, VSR7, AT1G67000, PMT5, ENGase85A, AT1G12160, AT4G25900, WRKY6, SNC4, RLP23,
AT1G48430, BGL2, AT1G49000, PTR3, AT5G18470, AT5G22530, AT4G10970, AT5G36930, BG3, WRKY60, GRXS13, AT5G27830, AT1G17080, GLP5, HO3, AT3G57700, AT4G28400, AT2G23200, AT3G60540, AT2G01540, AT3G12040, AT5G67340, CNBT1, CYP71B3

Gene list: KNOTH_6D-INA-TREATMENT_UP
Up-regulated in Col-0 after 6 days INA treatment (Table S6 PubmedID:19304930)
Collection: Literature
